Relations of Homo sapiens USP17L7 in Comparative Toxicogenomics Database, through Pathway Commons

USP17L7 is affected by N(alpha)-methyl-L-tryptophan [PMID 31054353]; pentanal [PMID 26079696].